MNXR110214: R06397

Reaction: (3S)-3-isopropenyl-6-oxoheptanoyl-CoA (MNXM13563) = (3S)-3-isopropenyl-6-oxoheptanoate (MNXM4178)
Not balanced or not checked.
EC numbers: 6.2.1.-

The same reaction in each source database:
- KEGG R06397: (3S)-3-Isopropenyl-6-oxoheptanoate <=> (3S)-3-Isopropenyl-6-oxoheptanoyl-CoA
- ModelSEED rxn04263 (R06397): (3S)-3-Isopropenyl-6-oxoheptanoate = (3S)-3-Isopropenyl-6-oxoheptanoyl-CoA
